MNXR164258: hapalindole-type alkaloid chlorinase

Reaction: 2-oxoglutarate + H(+) + O2 + chloride + ambiguine C = CO2 + succinate + ambiguine B + H2O
Mass and charge balanced.
Compounds:
- 2-oxoglutarate (MNXM1368744; chebi:16810), C5H4O5, charge -2, SMILES O=C([O-])CCC(=O)C(=O)[O-]
- H(+) (MNXM1; mnx:PROTON), H, charge 1, SMILES [H+]
- O2 (MNXM735438; chebi:15379), O2, charge 0, SMILES O=O
- chloride (MNXM735978; chebi:17996), Cl, charge -1, SMILES [Cl-]
- ambiguine C (MNXM818781; metacycM:CPD-20779), C26H32N2O, charge 0, SMILES [C-]#[N+][C@@H]1[C@]2(O)C3=C(C(C)(C)C=C)NC4=CC=CC(=C43)C(C)(C)[C@H]2CC[C@]1(C)C=C
- CO2 (MNXM13; chebi:16526), CO2, charge 0, SMILES O=C=O
- succinate (MNXM25; chebi:30031), C4H4O4, charge -2, SMILES O=C([O-])CCC(=O)[O-]
- ambiguine B (MNXM818780; metacycM:CPD-20778), C26H31ClN2O, charge 0, SMILES [C-]#[N+][C@H]1[C@@](C)(C=C)[C@H](Cl)C[C@@H]2C(C)(C)C3=C4C(=CC=C3)NC(C(C)(C)C=C)=C4[C@]21O
- H2O (WATER; mnx:WATER), H2O, charge 0, SMILES [H]O[H]
EC numbers: 1.14.20.14 (hapalindole-type alkaloid chlorinase)

The same reaction in each source database:
- MetaCyc RXN-19287: ambiguine C + 2-oxoglutarate + dioxygen + chloride + H+ => ambiguine B + succinate + CO2 + H2O
